Kinetic measurements of one enzymatic reaction
Escherichia coli: penicillin amidase (EC 3.5.1.11).
  - forward direction; rate law Michaelis-Menten; pH 7.5, 25 °C; kcat 170 s^-1, kcat/Km(p-Nitrophenyl phenylacetate) 5.5e+06 M^-1 s^-1, Km(p-Nitrophenyl phenylacetate) 3.1e-05 M

Reaction: H2O + p-Nitrophenyl phenylacetate <-> 2-Phenyl acetate + p-Nitrophenol (SABIO-RK)